7-cyano-7-deazaguanine biosynthesis in Xanthomonas campestris pv. campestris (strain B100)

Class: Purine metabolism

Member: 7-cyano-7-deazaguanine synthase, gene queC (xcc-b100_1183), UniProt B0RPZ6, EC 6.3.4.20
  7-carboxy-7-carbaguanine + NH4(+) + 2 ATP => 7-cyano-7-carbaguanine + 2 AMP + 2 diphosphate + 2 H(+) [RHEA:27982]
  7-carboxy-7-carbaguanine + ATP + H(+) => 7-carboxyadenylyl-7-carbaguanine + diphosphate [RHEA:85175]
  7-carboxyadenylyl-7-carbaguanine + NH4(+) => 7-amido-7-carbaguanine + AMP + 2 H(+) [RHEA:85179]
  7-amido-7-carbaguanine + ATP => 7-iminomethyladenylyl-7-carbaguanine + diphosphate [RHEA:85183]
  7-iminomethyladenylyl-7-carbaguanine => 7-cyano-7-carbaguanine + AMP + H(+) [RHEA:85187]
  Cofactors: Zn(2+)
  Function: Catalyzes the ATP-dependent conversion of 7-carboxy-7-deazaguanine (CDG) to 7-cyano-7-deazaguanine (preQ(0)).
  Evidence for the pathway: by sequence model
